Pathway figure: Novel Strategies to Inhibit Pertussis Toxin
Paper: Novel Strategies to Inhibit Pertussis Toxin. Katharina Ernst. Toxins (Basel). 2022 Mar;14(3):187. PMC8951090, F1
Automatic matches of the figure's words to Homo sapiens gene names (unchecked): FZD4, NMUR1, LPAR3, LGR6, MRGPRX3, MRGPRX4, GPR151, OXER1, GPRC6A, MRGPRX1, VN1R17P, GPR166P, GRM1, GRM2, GRM3, GRM4, GRM5, GRM6, GRM7, GRM8, CASR, GABBR1, GABBR2, GPR156, GPR158, GPR179, GPRC5A, GPRC5B, GPRC5C, GPRC5D, MTG1, ADCY1, ADCY2, ADCY3, ADCY4, ADCY5, ADCY6, ADCY7, ADCY8, ADCY9, ADCY10, ATP8A2

Caption: Schematic depiction of the cellular uptake and mode of action of PT. PT binds via its B-subunit to the cell surface. PT is endocytosed and follows a retrograde route through the Golgi to the endoplasmic reticulum (ER). The A-subunit PTS1 dissociates from the B-Oligomer and is translocated via the ER-associated degradation (ERAD) pathway into the cytosol. Here, PTS1 ADP-ribosylates inhibitory α-subunits (Gαi) of G-protein coupled receptors (GPCR) thereby inactivating it. Thus, if the respective GPCR is activated, Gαi is no longer able to inhibit the adenylate cyclase (AC) resulting in increased and disturbed cAMP signaling [,].
